isoproturon
Capra, Comparative Toxicogenomics Database, MeSH C028904

Isoproturon results in decreased activity of protein:
- CTSB (PMID 8406551)
